guadinomine B biosynthesis

Organisms with evidence: Vibrio anguillarum serovar O2, Streptomyces sp. K01-0509, Bacillus cereus, Escherichia coli IHE3034, Rattus norvegicus, Homo sapiens, Cylindrospermopsis raciborskii AWT205, Halobacterium salinarum
Source: MetaCyc
The source copy stores no step order; order and directions below are inferred from shared metabolites.

Identifier: PWY-7693
Pathway class: Antibiotic Biosynthesis
Expected taxonomic range: Bacteria

Reactions in order:
1. a holo-[L-seryl-carrier protein] + L-serine + ATP => an L-seryl-[L-seryl-carrier protein] + AMP + diphosphate (EC 6.2.1.72; RXN-16906)
   enzyme: L-serine--[L-seryl-carrier protein] ligase [Vibrio anguillarum serovar O2], encoded by vabF (Q0E7C4)
   enzyme: L-serine--[seryl-carrier protein] ligase [Streptomyces sp. K01-0509], encoded by gdnB (K4JII4)
   enzyme: L-serine--[seryl-carrier protein] ligase [Bacillus cereus], encoded by zmaJ (Q7BQ71)
   enzyme: L-serine--[seryl-carrier protein] ligase [Escherichia coli IHE3034], encoded by clbH (Q0P7J8)
   follows step 6
2. an L-seryl-[L-seryl-carrier protein] + NAD+ => a 2-aminomalonyl semialdehyde-[L-seryl-carrier protein] + NADH + H+ (EC 1.1.1.-; RXN-16907)
   enzyme: L-seryl-[pcp] dehydrogenase [Bacillus cereus], encoded by zmaG (Q7BQ74)
   enzyme: L-seryl-[seryl-carrier protein] dehydrogenase [Streptomyces sp. K01-0509], encoded by gdnD (K4JH65)
3. a 2-aminomalonyl semialdehyde-[L-seryl-carrier protein] + H2O + FAD => an aminomalonyl-[L-seryl-carrier protein] + FADH2 (EC 1.2.98.-; RXN-16908)
   enzyme: 2-aminomalonyl semialdehyde-[seryl-carrier protein] hydroxylase [Streptomyces sp. K01-0509], encoded by gdnA (K4JV60)
   enzyme: 2-aminomalonyl semialdehyde-[pcp] hydroxylase [Bacillus cereus], encoded by zmaI (Q7BQ72); cofactors: FAD
4. L-arginine + glycine => L-ornithine + guanidinoacetate (EC 2.1.4.1; GLYCINE-AMIDINOTRANSFERASE-RXN)
   enzyme: L-arginine:glycine amidinotransferase [Rattus norvegicus], encoded by Gatm (P50442); inhibited by L-ornithine (competitive)
   enzyme: glycine amidinotransferase [Homo sapiens], encoded by GATM (P50440); located in cytosol, mitochondrion
   enzyme: glycine amidinotransferase [Cylindrospermopsis raciborskii AWT205], encoded by cyrA (B0LI36); inhibited by L-ornithine (competitive)
   enzyme: glycine amidinotransferase [Streptomyces sp. K01-0509], encoded by gdnJ (K4JFB7)
5. guanidinoacetate + an [acp] domain within a polyketide synthase + ATP => guanidinoacetyl-[polyketide synthase] + AMP + diphosphate (EC 6.2.1.-; RXN-20452)
   enzyme: guanidinoacetate:[acp] ligase [Cylindrospermopsis raciborskii AWT205], encoded by cyrB (B0LI37)
6. guanidinoacetyl-[polyketide synthase] + an aminomalonyl-[L-seryl-carrier protein] + 2 malonyl-CoA + L-glutamate + 8 NADPH + 10 H+ => (2S,3S,7R)-2-amino-3-amino-7-hydroxy-8-(2-iminoimidazolidin-4-yl)octanoyl-[GdnH polyketide synthase] + 2 coenzyme A + 2-oxoglutarate + a holo-[L-seryl-carrier protein] + CO2 + 5 H2O + 8 NADP+ (EC 2.3.1.-; RXN-16900)
   enzyme: guadinomine polyketide synthase [Streptomyces sp. K01-0509], encoded by gdnH (K4JEW9) + gdnG (K4JII8) + gdnF (K4JV64) + gdnE (K4JFB2)
   follows step 3
7. (2S,3S,7R)-2-amino-3-amino-7-hydroxy-8-(2-iminoimidazolidin-4-yl)octanoyl-[GdnH polyketide synthase] + H2O => (2S,3S,7R)-2-amino-3-amino-7-hydroxy-8-(2-iminoimidazolidin-4-yl)octanoate + a [GdnH polyketide synthase/acyl-carrier protein] + H+ (RXN-16913)
   enzyme: (2S,3S,7R)-2-amino-3-amino-7-hydroxy-8-(2-iminoimidazolidin-4-yl)octanoyl-[GdnH polyketide synthase] thioesterase [Streptomyces sp. K01-0509], encoded by gdnT (K4JFC7)
8. hydrogencarbonate + ATP => carboxyphosphate + ADP (RXN-16909)
   enzyme: hydrogen carbonate phosphorylase [Streptomyces sp. K01-0509], encoded by gdnU (K4JV81)
9. carboxyphosphate + ammonium => carbamate + phosphate + 2 H+ (RXN-16910)
   enzyme: carboxyphosphate aminase [Streptomyces sp. K01-0509], encoded by gdnP (K4JV76)
10. carbamate + ATP <=> carbamoyl phosphate + ADP (EC 2.7.2; RXN-14196)
   enzyme: carbamate kinase [Halobacterium salinarum], encoded by arcC (VNG_6316G)
   enzyme: carbamate phosphorylase [Streptomyces sp. K01-0509], encoded by gdnR (K4JEX9)
11. carbamoyl phosphate + (2S,3S,7R)-2-amino-3-amino-7-hydroxy-8-(2-iminoimidazolidin-4-yl)octanoate => (2S,3S,7R)-2,3-diamino-8-(1-carbamoyl-2-iminoimidazolidin-4-yl)-7-hydroxyoctanoate + phosphate (EC 2.1.3.-; RXN-16912)
   enzyme: guadinomine carbamoyltransferase [Streptomyces sp. K01-0509], encoded by gdnK (K4JV70)
   follows step 7
12. (2S,3S,7R)-2,3-diamino-8-(1-carbamoyl-2-iminoimidazolidin-4-yl)-7-hydroxyoctanoate + L-alanyl-L-valine => 6-dehydroguadinomine B + H2O + H+ (RXN-16901)
   no enzyme is linked to this step in the database
13. 6-dehydroguadinomine B + 2-oxoglutarate + oxygen => guadinomine B + succinate + CO2 (EC 1.14.11.M1; RXN-16902)
   enzyme: 6-dehydroguadinomine B 6-hydroxylase [Streptomyces sp. K01-0509], encoded by gdnI (K4JH70); cofactors: Fe2+

Genes (24): vabF, gdnB, zmaJ, clbH, zmaG, gdnD, gdnA, zmaI, Gatm, GATM, cyrA, gdnJ, cyrB, gdnH, gdnG, gdnF, gdnE, gdnT, gdnU, gdnP, arcC, gdnR, gdnK, gdnI
